Secreted Heat Shock Protein-90 (Hsp90) in Wound Healing and Cancer
Secreted Heat Shock Protein-90 (Hsp90) in Wound Healing and Cancer. Wei Li, et al. Biochim Biophys Acta. ;1823(3):730-741. PMC3266443, Figure 5

The severe hypoxia often found at the center of a stroma-surrounded tumor. Gene mutations in the tumor cells have caused constitutive accumulation of HIF-1α, even under normoxia. The deregulated HIF-1α triggers secretion of Hsp90α via exosomal protein trafficking pathway. The secreted Hsp90α binds, via F-5 epitope, to cell surface LRP-1 receptor and promotes motility and invasion of tumor cells in an autocrine fashion. While current clinical trials focus on intracellular Hsp90α, we propose that drugs that target the F-5 region of secreted Hsp90α are more effective and safer in treatment of cancer patients (Modified with permission from ).

Candidate Homo sapiens genes, from OCR of the figure and alias matching: HSP90AB1, HSP90AA1, F5
